Kinase: MLKL (mixed lineage kinase domain like pseudokinase)
Species: Homo sapiens
Database: PhosphoSitePlus kinase-substrate dataset
Notation: residue and position, then seven residues on each side, with modifiable residues in lower case

Substrates (1):
- CNR2 (cannabinoid receptor 2): S352 kITPWPDsRDLDLSD (in vivo)
